NAMPT’s role in the proliferation of human CRC cells through the regulation of Wnt/Beta-catenin signaling
Targeting the NAD+ salvage pathway suppresses APC mutation-driven colorectal cancer growth and Wnt/β-catenin signaling via increasing Axin level. Chenyang Ye, et al. Cell Commun Signal. 2020;18:16. PMC6995173, F7

Model of NAMPT’s role in the proliferation of human CRC cells through the regulation of Wnt/β-catenin signaling. A high level of NAMPT (left panel) yields more NAD+ and induces downregulation of Axin and the nuclear translocation of β-catenin, thereby leading to the activation of Wnt/β-catenin signaling and the increased growth of CRC cells. However, when NAMPT is inhibited by genetic or pharmacological methods (right panel), the NAD+ level is reduced and Axin is upregulated. Then, β-catenin is degraded, and the Wnt/β-catenin pathway is suppressed, resulting in the inhibition of cancer cell proliferation

Possible Homo sapiens genes, matched automatically to the figure's text: APC, CTNNB1, NAMPT
